EC 1.14.13.8: flavin-containing monooxygenase (BRENDA) (part 7 of 14)

Ki:
- inhibition kinetics, overview; Sus scrofa, Bos taurus, Oryctolagus cuniculus [Capolongo 2010]
- 0.008-0.013 mM for indole-3-carbinol; Homo sapiens [Cashman 1999]
- 0.009 mM for Pargyline (oxidative activity toward 1-methyl-4-phenyl-1,2,3,6-tetrahydropyridine, MPTP); Sus scrofa [Wu 1995]
- 0.014 mM for Deprenyl (oxidative activity toward 1-methyl-4-phenyl-1,2,3,6-tetrahydropyridine, MPTP); Sus scrofa [Wu 1995]
- 0.2 mM for propranolol (pH 8.0, 25°C, inhibition of reaction with lidocaine); Sus scrofa [Wu 2004]

IC50:
- 0.0049 mM for isoniazid (at pH 8.0 and 30°C); Mycobacterium tuberculosis [Saraav 2017]
- 4 mM for n-octylamine (IC50: 4 mM, liver microsomes); Ovis aries [Demirdoegen 2005]
- 4.7 mM for HgCl2 (IC50: 4.7 mM, liver microsomes); Ovis aries [Demirdoegen 2005]
- 77.5 mM for MgCl2 (IC50: 77.5 mM, liver microsomes); Ovis aries [Demirdoegen 2005]

KM:
- 2 Km values for oxygenation of thiocarbamides: 1. Km1 for oxygenation to sulfenic acid, 2. Km2 for oxygenation of sulfenic acid to sulfinic acid; Sus scrofa, Mesocricetus auratus [Poulsen 1979b]
- Michaelis-Menten kinetics; Homo sapiens, Sus scrofa [Hai 2009, Hu 2018]
- Michaelis-Menten kinetics, overview; Sus scrofa, Bos taurus, Oryctolagus cuniculus [Capolongo 2010]
- Michaelis-Menten kinetics, potentiometric titrations of the flavin cofactor of FMO3 and the calculated reduction potentials for full-length wild-type and polymorphic variants of FMO3 and that of the truncated form of the wild-type; Homo sapiens [Bortolussi 2021]
- Michaelis-Menten steady-state kinetics; Homo sapiens [Catucci 2018]
- MichaelisMenten kinetics; Homo sapiens [Lee 2009]
- comparison of kinetics of recombinant isozymes FMO1 and FMO3; Homo sapiens [Krueger 2006b]
- kinetic analysis of commercial recombinant enzymes and recombinant MBP-FMOs expressed in Escherichia coli, overview; Homo sapiens [Reddy 2010]
- kinetics for kidney and liver enzymes, overview; Rattus norvegicus [Novick 2008]
- kinetics of wild-type and mutant structural variants; Homo sapiens [Koukouritaki 2007]
- steady-state kinetic analyses, overview; Methylophaga sp. [Loncar 2019]
- steady-state kinetics; Mycobacterium tuberculosis [Qian 2006]
- the recombinant enzyme exhibits Michaelis-Menten kinetics; Canis lupus familiaris [Lickteig 2009]
- the recombinant enzyme exhibuts Michaelis-Menten kinetics; Homo sapiens [Lickteig 2009]
- 0.00134 mM for tamoxifen (recombinant His-tagged truncated mutant E158K, pH 7.4, 37°C); Homo sapiens [Bortolussi 2021]
- 0.0015 mM for trimethylamine (mutant W47F, pH 8.5, 25°C); Methylophaga sp. [Han 2013]
- 0.00156 mM for tamoxifen (recombinant mutant E158K, pH 7.4, 37°C); Homo sapiens [Catucci 2018]
- 0.0016 mM for tamoxifen (recombinant His-tagged full-length mutant E158K, pH 7.4, 37°C); Homo sapiens [Bortolussi 2021]
- 0.0018 mM for 1-Methyl-4-phenyl-1,2,3,6-tetrahydropyridine; Rattus norvegicus [Chiba 1995]
- 0.0025 mM for tamoxifen (recombinant His-tagged full-length mutant E308G, pH 7.4, 37°C); Homo sapiens [Bortolussi 2021]
- 0.0025 mM for tamoxifen (recombinant mutant E308G, pH 7.4, 37°C); Homo sapiens [Catucci 2018]
- 0.0026 mM for trimethylamine (wild-type, pH 8.5, 25°C); Methylophaga sp. [Han 2013]
- 0.0029 mM for tamoxifen (recombinant His-tagged truncated mutant E308G, pH 7.4, 37°C); Homo sapiens [Bortolussi 2021]
- 0.0031 mM for NADPH (with bicyclo[3.2.0]hept-2-en-6-one as cosubstrate, at pH 8.0 and 20°C); Rhodococcus jostii [Huang 2017]
- 0.0032 mM for 4-(4-methylphenyl)-2-methylsulfanylmethyl-4-oxobutyric acid (pH 8.4, 37°C, recombinant FMO5); Mus musculus [Zhang 2007]
- 0.0038 mM for 4-(4-methylphenyl)-2-methylsulfanylmethyl-4-oxobutyric acid (pH 8.4, 37°C, recombinant FMO1); Mus musculus [Zhang 2007]
- 0.0041 mM for NADPH (wild-type, pH 8.5, 25°C); Methylophaga sp. [Han 2013]
- 0.0043 mM for NADPH (mutant W47F, pH 8.5, 25°C); Methylophaga sp. [Han 2013]
- 0.00457 mM for GSK5182 (recombinant mutant E158K, pH 7.4, 37°C); Homo sapiens [Catucci 2018]
- 0.0047 mM for imipramine (37°C); Canis lupus familiaris [Stevens 2003]
- 0.0048 mM for methyl p-tolyl sulfide (pH 9.0, 37°C, mutant N413K); Homo sapiens [Krueger 2009]
- 0.005 mM for indole (wild-type, pH 8.0, temperature not specified in the publication); Methylophaga aminisulfidivorans [Cho 2011]
- 0.005 mM for methyl p-tolyl sulfide (pH 9.0, 37°C, mutant S195L); Homo sapiens [Krueger 2009]
- 0.005 mM for tamoxifen (pH and temperature not specified in the publication); Homo sapiens [Catucci 2017]
- 0.0056 mM for tamoxifen (recombinant His-tagged truncated wild-type enzyme, pH 7.4, 37°C); Homo sapiens [Bortolussi 2021]
- 0.0058 mM for thiacetazone (9.5, 37°C, FMO2.1); Homo sapiens [Francois 2009]
- 0.006 mM for 1-Methyl-4-phenyl-1,2,3,6-tetrahydropyridine; Rattus norvegicus [Kawaji 1995]
- 0.0063 mM for thiacetazone (9.5, 37°C, FMO1); Homo sapiens [Francois 2009]
- 0.0064 mM for tamoxifen (recombinant His-tagged full-length wild-type enzyme, pH 7.4, 37°C); Homo sapiens [Bortolussi 2021]
- 0.0064 mM for tamoxifen (recombinant wild-type enzyme, pH 7.4, 37°C); Homo sapiens [Catucci 2018]
- 0.0068 mM for N,N-dimethyl-8-[2-(trifluoromethyl)-10H-phenothiazin-10-yl]octan-1-amine (pH 8.4, 37°C, recombinant FMO1); Mus musculus [Zhang 2007]
- 0.0068 mM for NADPH (pH 9.0, 37°C, mutant N413K); Homo sapiens [Krueger 2009]
- 0.007 mM for Methimazole (mutant enzyme I303V, FMO1); Homo sapiens [Furnes 2004]
- 0.007 mM for Methimazole (wild-type enzyme, FMO1); Homo sapiens [Furnes 2004]
- 0.007 mM for thiacetazone (9.5, 37°C, FMO3); Homo sapiens [Francois 2009]
- 0.0071 mM for tamoxifen (recombinant His-tagged truncated mutant V257M, pH 7.4, 37°C); Homo sapiens [Bortolussi 2021]
- 0.0078 mM for imipramine (37°C); Homo sapiens [Stevens 2003]
- 0.008 mM for indole (mutant Y207S, pH 8.0, temperature not specified in the publication); Methylophaga aminisulfidivorans [Cho 2011]
- 0.008 mM for N-methyl-1,2,3,4-tetrahydroisoquinoline; Rattus norvegicus [Kawaji 1995]
- 0.0081 mM for Methimazole (9.5, 37°C, FMO1); Homo sapiens [Francois 2009]
- 0.0081 mM for tamoxifen (recombinant His-tagged full-length mutant V257M, pH 7.4, 37°C); Homo sapiens [Bortolussi 2021]
- 0.0081 mM for tamoxifen (recombinant mutant V257M, pH 7.4, 37°C); Homo sapiens [Catucci 2018]
- 0.00875 mM for trimethylamine (pH 8.4, 37°C, recombinant FMO3); Mus musculus [Zhang 2007]
- 0.00982 mM for GSK5182 (recombinant wild-type enzyme, pH 7.4, 37°C); Homo sapiens [Catucci 2018]
- 0.01 mM for Methimazole (pH 7.6, 37°C, purified FMO3 from liver); Rattus norvegicus [Novick 2008]
- 0.01 mM for NADH (with bicyclo[3.2.0]hept-2-en-6-one as cosubstrate, at pH 8.0 and 20°C); Rhodococcus jostii [Huang 2017]
- 0.0101 mM for sulindac sulfide (recombinant His-tagged full-length mutant E308G, pH 7.4, 37°C); Homo sapiens [Bortolussi 2021]
- 0.0103 mM for sulindac sulfide (recombinant His-tagged truncated mutant E308G, pH 7.4, 37°C); Homo sapiens [Bortolussi 2021]
- 0.0103 mM for sulindac sulfide (recombinant His-tagged truncated mutant V257M, pH 7.4, 37°C); Homo sapiens [Bortolussi 2021]
- 0.0115 mM for NADPH (pH 9.0, 37°C, wild-type FMO2.1); Homo sapiens [Krueger 2009]
- 0.012 mM for Pargyline; Sus scrofa [Wu 1995]
- 0.0127 mM for sulindac sulfide (recombinant His-tagged truncated wild-type enzyme, pH 7.4, 37°C); Homo sapiens [Bortolussi 2021]
- 0.013 mM for demeton-O (pH 9.0, isozyme FMO1); Homo sapiens [Furnes 2005]
- 0.013 mM for NADPH (pH 8.5, 25°C); Methylophaga aminisulfidivorans [Alfieri 2008]
- 0.0135 mM for methyl p-tolyl sulfide (pH 9.0, 37°C, wild-type FMO2.1); Homo sapiens [Krueger 2009]
- 0.014 mM for Deprenyl; Sus scrofa [Wu 1995]
- 0.014 mM for imipramine (mutant enzyme I303T, FMO1); Homo sapiens [Furnes 2004]
- 0.014 mM for imipramine (wild-type enzyme, FMO1); Homo sapiens [Furnes 2004]
- 0.014 mM for Methimazole (mutant enzyme H97Q, FMO1); Homo sapiens [Furnes 2004]
- 0.0143 mM for sulindac sulfide (recombinant His-tagged full-length mutant V257M, pH 7.4, 37°C); Homo sapiens [Bortolussi 2021]
- 0.015 mM for imipramine (mutant enzyme H97Q, FMO1); Homo sapiens [Furnes 2004]
- 0.0151 mM for sulindac sulfide (recombinant His-tagged full-length mutant E158K, pH 7.4, 37°C); Homo sapiens [Bortolussi 2021]
- 0.0156 mM for sulindac sulfide (recombinant His-tagged full-length wild-type enzyme, pH 7.4, 37°C); Homo sapiens [Bortolussi 2021]
- 0.016 mM for imipramine (mutant enzyme R502X, FMO1); Homo sapiens [Furnes 2004]
- 0.016 mM for Methimazole (mutant enzyme I303T, FMO1); Homo sapiens [Furnes 2004]
- 0.0163 mM for sulindac sulfide (recombinant His-tagged truncated mutant E158K, pH 7.4, 37°C); Homo sapiens [Bortolussi 2021]
- 0.018 mM for clomiphene (pH and temperature not specified in the publication); Homo sapiens [Catucci 2017]
- 0.018 mM for mercaptoimidazole (pH 8.4, 37°C, recombinant wild-type His6-tagged MBT-fusion-FMO3); Homo sapiens [Borbas 2006a]
- 0.018 mM for N,N-Dimethylaniline; Sus scrofa [Wu 1994]
- 0.0183 mM for clomiphene (recombinant wild-type enzyme, pH 7.4, 37°C); Homo sapiens [Catucci 2018]
- 0.0186 mM for Benzydamine (pH 7.4, 37°C); Canis lupus familiaris [Lickteig 2009]
- 0.019 mM for O2 (wild-type, pH 8.5, 25°C); Methylophaga sp. [Han 2013]
- 0.02 mM for imipramine (mutant enzyme I303V, FMO1); Homo sapiens [Furnes 2004]
- 0.02 mM for mercaptoimidazole (pH 8.4, 37°C, recombinant mutant H360P His6-tagged MBT-fusion-FMO1); Homo sapiens [Borbas 2006a]
- 0.02 mM for N,N-Dimethylaniline; Sus scrofa [Prough 1981]
- 0.0202 mM for trimethylamine (at pH 8.0 and 30°C); Mycobacterium tuberculosis [Saraav 2017]
- 0.0205 mM for clomiphene (recombinant mutant E158K, pH 7.4, 37°C); Homo sapiens [Catucci 2018]
- 0.0209 mM for trimethylamine (recombinant wild-type enzyme, pH 8.5); Homo sapiens [Koukouritaki 2007]
- 0.022 mM for chlorpromazine (pH 8.4, 37°C, recombinant mutant H360P His6-tagged MBT-fusion-FMO1); Homo sapiens [Borbas 2006a]
- 0.022 mM for mercaptoimidazole (pH 8.4, 37°C, recombinant mutant L360Q His6-tagged MBT-fusion-FMO3); Homo sapiens [Borbas 2006a]
- 0.0228 mM for trimethylamine (recombinant mutant E24D, pH 8.5); Homo sapiens [Koukouritaki 2007]
- 0.0229 mM for 5-[[3-(dimethylamino)propyl]amino]-8-hydroxy-6H-[1,2,3]triazolo[4,5,1-de]acridin-6-one (isozyme FMO1, in 0.1 M potassium phosphate buffer (pH 8.4) at 37°C); Homo sapiens [Fedejko-Kap 2011]
- 0.023 mM for tozasertib (pH and temperature not specified in the publication); Homo sapiens [Catucci 2017]
- 0.0245 mM for N,N-dimethyl-8-[2-(trifluoromethyl)-10H-phenothiazin-10-yl]octan-1-amine (pH 8.4, 37°C, recombinant FMO3); Mus musculus [Zhang 2007]
- 0.026 mM for chlorpromazine (pH 8.4, 37°C, recombinant mutant L360P His6-tagged MBT-fusion-FMO3); Homo sapiens [Borbas 2006a]
- 0.027 mM for Thiourea; Rattus norvegicus [Kawaji 1995]
- 0.028 mM for chlorpromazine (pH 8.4, 37°C, recombinant mutant L360H His6-tagged MBT-fusion-FMO3); Homo sapiens [Borbas 2006a]
- 0.028 mM for NADPH (with dimethylaniline); Sus scrofa [Wu 1994]
- 0.0285 mM for GSK5182 (recombinant mutant V257M, pH 7.4, 37°C); Homo sapiens [Catucci 2018]
- 0.0293 mM for Methimazole (9.5, 37°C, FMO3); Homo sapiens [Francois 2009]
- 0.03 mM for mercaptoimidazole (pH 8.4, 37°C, recombinant wild-type His6-tagged MBT-fusion-FMO1); Homo sapiens [Borbas 2006a]
- 0.03 mM for N-Aminopiperidine; Sus scrofa [Prough 1981]
- 0.0332 mM for clomiphene (recombinant mutant V257M, pH 7.4, 37°C); Homo sapiens [Catucci 2018]
- 0.034 mM for mercaptoimidazole (pH 8.4, 37°C, recombinant mutant L360P His6-tagged MBT-fusion-FMO3); Homo sapiens [Borbas 2006a]
- 0.0345 mM for Benzydamine (recombinant His-tagged full-length mutant E308G, pH 7.4, 37°C); Homo sapiens [Bortolussi 2021]
- 0.037 mM for Methimazole (mutant W47F, pH 8.5, 25°C); Methylophaga sp. [Han 2013]
- 0.0373 mM for Benzydamine (recombinant His-tagged full-length mutant V257M, pH 7.4, 37°C); Homo sapiens [Bortolussi 2021]
- 0.0373 mM for trimethylamine (recombinant mutant K416N, pH 8.5); Homo sapiens [Koukouritaki 2007]
- 0.038 mM for 1-Methyl-4-phenyl-1,2,3,6-tetrahydropyridine; Sus scrofa [Wu 1995, Wu 1994]
- 0.038 mM for Benzydamine (recombinant His-tagged truncated mutant V257M, pH 7.4, 37°C); Homo sapiens [Bortolussi 2021]
- 0.038 mM for mercaptoimidazole (pH 8.4, 37°C, recombinant mutant L360H His6-tagged MBT-fusion-FMO3); Homo sapiens [Borbas 2006a]
- 0.0385 mM for Thiourea (at pH 8.0 and 30°C); Mycobacterium tuberculosis [Saraav 2017]
- 0.0397 mM for Benzydamine (recombinant His-tagged truncated mutant E308G, pH 7.4, 37°C); Homo sapiens [Bortolussi 2021]
- 0.04 mM for Methimazole (pH 7.6, 37°C, purified FMO3 from kidney); Rattus norvegicus [Novick 2008]
- 0.042 mM for O2 (mutant W47F, pH 8.5, 25°C); Methylophaga sp. [Han 2013]
- 0.0426 mM for Benzydamine (pH 7.4, 37°C); Homo sapiens [Lickteig 2009]
- 0.043 mM for O2 (with dimethylaniline); Sus scrofa [Wu 1994]
- 0.043 mM for tamoxifen (pH 8.5, 37°C, recombinant isozyme FMO1 and recombinant mutant isozyme FMO3 E158K); Homo sapiens [Krueger 2006b]
- 0.0437 mM for mercaptoimidazole (pH 8.4, 37°C, recombinant FMO3); Mus musculus [Zhang 2007]
- 0.044 mM for N,N-Dimethylaniline; Squalus acanthias [Schlenk 1994]
- 0.0444 mM for clomiphene (recombinant mutant E308G, pH 7.4, 37°C); Homo sapiens [Catucci 2018]
- 0.0445 mM for N,N-dimethylamphetamine (pH 7.4, 37°C, FMO1); Homo sapiens [Lee 2009]
- 0.046 mM for mercaptoimidazole (pH 8.4, 37°C, recombinant mutant L360A His6-tagged MBT-fusion-FMO3); Homo sapiens [Borbas 2006a]
- 0.049 mM for O2 (with dimethylaniline); Sus scrofa [Wu 1994]
- 0.05 mM for NADPH (with 1-methyl-4-phenyl-1,2,3,6-tetrahydropyridine); Sus scrofa [Wu 1994]
- 0.0502 mM for ethylenethiourea (recombinant mutant K416N, pH 8.5); Homo sapiens [Koukouritaki 2007]
- 0.052 mM for Benzydamine (recombinant His-tagged full-length wild-type enzyme, pH 7.4, 37°C); Homo sapiens [Bortolussi 2021]
- 0.0527 mM for mercaptoimidazole (pH 8.4, 37°C, recombinant FMO1); Mus musculus [Zhang 2007]
- 0.053 mM for Benzydamine (recombinant His-tagged truncated wild-type enzyme, pH 7.4, 37°C); Homo sapiens [Bortolussi 2021]
- 0.0557 mM for ethylenethiourea (recombinant wild-type enzyme, pH 8.5); Homo sapiens [Koukouritaki 2007]
- 0.056 mM for Benzydamine (pH and temperature not specified in the publication); Homo sapiens [Catucci 2017]
- 0.058 mM for chlorpromazine (pH 8.4, 37°C, recombinant wild-type His6-tagged MBT-fusion-FMO1); Homo sapiens [Borbas 2006a]
- 0.0587 mM for GSK5182 (recombinant mutant E308G, pH 7.4, 37°C); Homo sapiens [Catucci 2018]
- 0.059 mM for 1,2,3,4-tetrahydroisoquinoline; Rattus norvegicus [Kawaji 1995]
- 0.05903 mM for 5-[[3-(dimethylamino)propyl]amino]-8-methoxy-6H-[1,2,3]triazolo[4,5,1-de]acridin-6-one (isozyme FMO1, in 0.1 M potassium phosphate buffer (pH 8.4) at 37°C); Homo sapiens [Fedejko-Kap 2011]
- 0.0593 mM for Benzydamine (recombinant His-tagged full-length mutant E158K, pH 7.4, 37°C); Homo sapiens [Bortolussi 2021]
- 0.061 mM for chlorpromazine (pH 8.4, 37°C, recombinant wild-type His6-tagged MBT-fusion-FMO3); Homo sapiens [Borbas 2006a]
- 0.0659 mM for Benzydamine (recombinant His-tagged truncated mutant E158K, pH 7.4, 37°C); Homo sapiens [Bortolussi 2021]
- 0.066 mM for Methimazole (pH 8.5, 25°C); Methylophaga aminisulfidivorans [Alfieri 2008]
- 0.0665 mM for sulindac (recombinant mutant K416N, pH 8.5); Homo sapiens [Koukouritaki 2007]
- 0.0693 mM for sulindac (pH 9.0, 37°C); Homo sapiens [Lickteig 2009]
- 0.0711 mM for 4-(4-methoxyphenyl)-2-methylsulfanylmethyl-4-oxobutyric acid (pH 8.4, 37°C, recombinant FMO1); Mus musculus [Zhang 2007]
- 0.0713 mM for selegiline (pH 8.0); Rattus norvegicus [Tsutsumi 2004]
- 0.0718 mM for Methimazole (recombinant wild-type enzyme, pH 8.5); Homo sapiens [Koukouritaki 2007]
- 0.073 mM for trimethylamine (pH 8.5, 25°C); Methylophaga aminisulfidivorans [Alfieri 2008]
- 0.076 mM for chlorpromazine (pH 8.4, 37°C, recombinant mutant L360Q His6-tagged MBT-fusion-FMO3); Homo sapiens [Borbas 2006a]
- 0.0761 mM for ethylenethiourea (recombinant mutant E24D, pH 8.5); Homo sapiens [Koukouritaki 2007]
- 0.0773 mM for Methimazole (recombinant mutant K416N, pH 8.5); Homo sapiens [Koukouritaki 2007]
- 0.079 mM for methiocarb (pH 9.0, isozyme FMO1); Homo sapiens [Furnes 2005]
- 0.08 mM for 1-Methyl-1-phenylhydrazine; Sus scrofa [Prough 1981]
- 0.08 mM for chlorpromazine (pH 8.4, 37°C, recombinant mutant L360A His6-tagged MBT-fusion-FMO3); Homo sapiens [Borbas 2006a]
- 0.0808 mM for N,N-dimethyl-8-[2-(trifluoromethyl)-10H-phenothiazin-10-yl]octan-1-amine (pH 8.4, 37°C, recombinant FMO5); Mus musculus [Zhang 2007]
- 0.0854 mM for Methimazole (recombinant mutant E24D, pH 8.5); Homo sapiens [Koukouritaki 2007]
- 0.0871 mM for p-tolyl sulfide (37°C); Homo sapiens [Stevens 2003]
- 0.09 mM for indole (pH 8.5, 25°C); Methylophaga aminisulfidivorans [Alfieri 2008]
- 0.0986 mM for p-tolyl sulfide (37°C); Canis lupus familiaris [Stevens 2003]
- 0.1 mM for indole (pH 8.0, 25°C, recombinant Y207W); Methylophaga sp. [Loncar 2019]
- 0.1 mM for N-aminopyrrolidine; Sus scrofa [Prough 1981]
- 0.101 mM for ethiofencarb (pH 9.0, isozyme FMO1); Homo sapiens [Furnes 2005]
- 0.104 mM for Ethionamide (37°C, isozyme FMO1); Mus musculus [Henderson 2008]
- 0.104 mM for Ethionamide (isozyme FMO1, at pH 9.5 and 37°C); Mus musculus [Henderson 2008]
- 0.105 mM for Ethionamide (37°C, isozyme FMO1); Homo sapiens [Henderson 2008]
- 0.105 mM for Ethionamide (isozyme FMO1, at pH 9.5 and 37°C); Homo sapiens [Henderson 2008]
- 0.11 mM for Methimazole (pH 8.0, 37°C); Bos taurus [Aktas 2009]
- 0.114 mM for Ethionamide (37°C, isozyme FMO3); Mus musculus [Henderson 2008]
- 0.117 mM for 10-(N,N-dimethylaminooctyl)2-(trifluoromethyl)phenothiazine (pH 8.4, 37°C); Mus musculus [Motika 2012]
- 0.118 mM for Methimazole (pH 8.0, 37°C, liver microsomes); Ovis aries [Demirdoegen 2005]
- 0.1208 mM for sulindac (recombinant mutant E24D, pH 8.5); Homo sapiens [Koukouritaki 2007]
- 0.121 mM for tamoxifen (pH 8.5, 37°C, recombinant wild-type isozyme FMO3); Homo sapiens [Krueger 2006b]
- 0.1233 mM for Methimazole (recombinant mutant N61K, pH 8.5); Homo sapiens [Koukouritaki 2007]
- 0.13 mM for Nicotine (pH 8.5, 25°C); Methylophaga aminisulfidivorans [Alfieri 2008]
- 0.131 mM for thiacetazone (recombinant EtaA, pH 9.0, 37°C, thiacetazone sulfinic acid formation); Mycobacterium tuberculosis [Qian 2006]
- 0.132 mM for NADPH (pH 9.0, 37°C, mutant S195L); Homo sapiens [Krueger 2009]
- 0.137 mM for 1-Methyl-4-phenyl-1,2,3,6-tetrahydropyridine (isoform FMO3, pH and temperature not specified in the publication); Callithrix jacchus [Uehara 2015]
- 0.143 mM for lidocaine (pH 8.0, 25°C); Sus scrofa [Wu 2004]
- 0.145 mM for fenthion (wild-type enzyme, FMO3); Homo sapiens [Furnes 2004]
- 0.147 mM for pyrazoloacridine; Homo sapiens [Reid 2004]
- 0.147 mM for thiacetazone (recombinant EtaA, pH 9.0, 37°C, thiacetazone carbodiimide formation); Mycobacterium tuberculosis [Qian 2006]
- 0.15 mM for fenthion (mutant enzyme D132H, FMO3); Homo sapiens [Furnes 2004]
- 0.1501 mM for sulindac (recombinant wild-type enzyme, pH 8.5); Homo sapiens [Koukouritaki 2007]
- 0.163 mM for Methimazole (wild-type, pH 8.5, 25°C); Methylophaga sp. [Han 2013]
- 0.17 mM for N-Aminohomopiperidine; Sus scrofa [Prough 1981]
- 0.1775 mM for selegiline (pH 7.4); Rattus norvegicus [Tsutsumi 2004]
- 0.2 mM for fenthion (mutant enzyme K158L, FMO3); Homo sapiens [Furnes 2004]
- 0.2 mM for methyl p-tolyl sulfide (mutant enzyme R502X, FMO1); Homo sapiens [Furnes 2004]
- 0.2071 mM for sulindac (recombinant mutant N61K, pH 8.5); Homo sapiens [Koukouritaki 2007]
- 0.21 mM for propranolol (pH 8.0, 25°C); Sus scrofa [Wu 2004]
- 0.22 mM for fenthion (mutant enzyme K158L/D132H, FMO3); Homo sapiens [Furnes 2004]
- 0.232 mM for N,N-Dimethylaniline (pH 8.5, 25°C); Methylophaga aminisulfidivorans [Alfieri 2008]
- 0.24 mM for fenthion (mutant enzyme I303T, FMO1); Homo sapiens [Furnes 2004]
- 0.245 mM for methyl p-tolyl sulfide (mutant enzyme I303T, FMO1); Homo sapiens [Furnes 2004]
- 0.25 mM for demeton-O (pH 9.0, isozyme FMO3); Homo sapiens [Furnes 2005]
- 0.251 mM for methyl p-tolyl sulfide (mutant enzyme H97Q, FMO1); Homo sapiens [Furnes 2004]
- 0.261 mM for Ethionamide (37°C, isozyme FMO2); Homo sapiens [Henderson 2008]
- 0.261 mM for Ethionamide (isozyme FMO2, at pH 9.5 and 37°C); Homo sapiens [Henderson 2008]
- 0.261 mM for N,N-dimethylamphetamine (pH 7.4, 37°C, FMO3); Homo sapiens [Lee 2009]
- 0.284 mM for methyl p-tolyl sulfide (wild-type enzyme, FMO1); Homo sapiens [Furnes 2004]
- 0.3 mM for fenthion (mutant enzyme R502X, FMO1); Homo sapiens [Furnes 2004]
- 0.3 mM for methyl p-tolyl sulfide (mutant enzyme I303V, FMO1); Homo sapiens [Furnes 2004]
- 0.31 mM for seleno-L-methionine (pH 7.6, 37°C, purified FMO3 from liver); Rattus norvegicus [Novick 2008]
- 0.314 mM for selegiline (pH and temperature not specified in the publication); Homo sapiens [Catucci 2017]
- 0.32 mM for fenthion (mutant enzyme H97Q, FMO1); Homo sapiens [Furnes 2004]
- 0.336 mM for Ethionamide (37°C, isozyme FMO3); Homo sapiens [Henderson 2008]
- 0.34 mM for fenthion (wild-type enzyme, FMO1); Homo sapiens [Furnes 2004]
- 0.35 mM for seleno-L-methionine (pH 7.6, 37°C, purified FMO3 from kidney); Rattus norvegicus [Novick 2008]
- 0.351 mM for fenthion (mutant enzyme I303V, FMO1); Homo sapiens [Furnes 2004]
- 0.38 mM for 1,1-Dimethylhydrazine; Sus scrofa [Prough 1981]
- 0.38 mM for Thiourea (at pH 8.0 and 25°C); Corynebacterium glutamicum [Ameria 2015]
- 0.4 mM for indole (pH 8.0, 25°C, recombinant C78A); Methylophaga sp. [Loncar 2019]
- 0.4 mM for indole (pH 8.0, 25°C, recombinant W319F); Methylophaga sp. [Loncar 2019]
- 0.4 mM for indole (pH 8.0, 25°C, recombinant wild-type enzyme); Methylophaga sp. [Loncar 2019]
- 0.408 mM for bupivacaine (pH 8.0, 25°C); Sus scrofa [Wu 2004]
- 0.4314 mM for 5-[[3-(dimethylamino)propyl]amino]-8-methoxy-6H-[1,2,3]triazolo[4,5,1-de]acridin-6-one (isozyme FMO5, in 0.1 M potassium phosphate buffer (pH 8.4) at 37°C); Homo sapiens [Fedejko-Kap 2011]
- 0.5758 mM for Methimazole (9.5, 37°C, FMO2.1); Homo sapiens [Francois 2009]
- 0.58 mM for trimethylamine (at pH 8.0 and 25°C); Corynebacterium glutamicum [Ameria 2015]
- 0.61 mM for N-aminomorpholine; Sus scrofa [Prough 1981]
- 0.7 mM for indole (pH 8.0, 25°C, recombinant C78V); Methylophaga sp. [Loncar 2019]
- 0.8 mM for indole (pH 8.0, 25°C, recombinant C78I); Methylophaga sp. [Loncar 2019]
- 0.8 mM for indole (pH 8.0, 25°C, recombinant C78I/Y207W/W319A); Methylophaga sp. [Loncar 2019]
- 0.8 mM for indole (pH 8.0, 25°C, recombinant C78L); Methylophaga sp. [Loncar 2019]
- 0.8 mM for indole (pH 8.0, 25°C, recombinant Y207W/W319A); Methylophaga sp. [Loncar 2019]
- 0.9 mM for indole (pH 8.0, 25°C, recombinant W319A); Methylophaga sp. [Loncar 2019]
- 1 mM for bicyclo[4.2.0]octan-7-one (at pH 8.0 and 20°C); Rhodococcus jostii [Huang 2017]
- 1.2 mM for cysteamine; Rattus norvegicus [Kawaji 1995]
- 1.45 mM for ethiofencarb (pH 9.0, isozyme FMO3); Homo sapiens [Furnes 2005]
- 10 mM for L-methionine (above, recombinant FMO4, pH 7.4, 37°C); Homo sapiens [Elfarra 2005]
- 10.2 mM for methyl p-tolyl sulfide (pH 8.5, FMO2); Mus musculus [Siddens 2008]
- 12 mM for 1,2-dimethylhydrazine; Sus scrofa [Prough 1981]
- 15 mM for 10-[(N,N-dimethylaminooctyl)-2-(trifluoromethyl)]phenothiazine (pH 8.5, 37°C, detergent is Triton X-100, recombinant MBP-FMO3); Homo sapiens [Reddy 2010]
- 15 mM for n-propylhydrazine; Sus scrofa [Prough 1981]
- 2 mM for 1-methyl-2-benzylhydrazine; Sus scrofa [Prough 1981]
- 2.1 mM for Cyclobutanone (at pH 8.0 and 20°C); Rhodococcus jostii [Huang 2017]
- 2.131 mM for Ethionamide (37°C, isozyme FMO2); Mus musculus [Henderson 2008]
- 2.131 mM for Ethionamide (isozyme FMO2, at pH 9.5 and 37°C); Mus musculus [Henderson 2008]
- 2.8 mM for L-methionine (pH 7.6, 37°C, purified FMO3 from kidney); Rattus norvegicus [Novick 2008]
- 25 mM for 10-[(N,N-dimethylaminooctyl)-2-(trifluoromethyl)]phenothiazine (pH 8.5, 37°C, detergent is Triton X-100, commercial recombinant FMO3); Homo sapiens [Reddy 2010]
- 3 mM for phenylhydrazine; Sus scrofa [Prough 1981]
- 3 mM for voriconazole (pH 7.4, 37°C, recombinant FMO1); Homo sapiens [Yanni 2008]
- 3.3 mM for beta-ethylphenylhydrazine; Sus scrofa [Prough 1981]
- 3.4 mM for L-methionine (pH 7.6, 37°C, purified FMO3 from liver); Rattus norvegicus [Novick 2008]
- 3.4 mM for voriconazole (pH 7.4, 37°C, recombinant FMO3); Homo sapiens [Yanni 2008]
- 3.6 mM for methyl p-tolyl sulfide (pH 8.5, FMO1); Mus musculus [Siddens 2008]
- 30 mM for L-methionine (recombinant FMO2, pH 7.4, 37°C); Oryctolagus cuniculus [Elfarra 2005]
- 32 mM for 10-[(N,N-dimethylaminooctyl)-2-(trifluoromethyl)]phenothiazine (pH 8.5, 37°C, detergent is a minimal detergent, recombinant MBP-FMO3); Homo sapiens [Reddy 2010]
- 35 mM for 10-[(N,N-dimethylaminooctyl)-2-(trifluoromethyl)]phenothiazine (pH 8.5, 37°C, detergent is a minimal detergent, commercial recombinant FMO3); Homo sapiens [Reddy 2010]
- 35 mM for methylhydrazine; Sus scrofa [Prough 1981]
- 38 mM for 10-[(N,N-dimethylaminooctyl)-2-(trifluoromethyl)]phenothiazine (pH 8.5, 37°C, detergent is CHAPS, recombinant MBP-FMO3); Homo sapiens [Reddy 2010]
- 4.3 mM for S-allyl-L-cysteine (pH 7.6, 37°C, purified FMO3 from kidney); Rattus norvegicus [Novick 2008]
- 4.31 mM for cimetidine (pH 8.3, S-oxygenation with (+)-enantiomer formation by isozyme FMO1); Homo sapiens [Hai 2009]
- 4.56 mM for cimetidine (pH 8.3, S-oxygenation with (-)-enantiomer formation by isozyme FMO1); Homo sapiens [Hai 2009]
- 40 mM for ethylhydrazine; Sus scrofa [Prough 1981]
- 48 mM for L-methionine (recombinant FMO1, pH 7.4, 37°C); Oryctolagus cuniculus [Elfarra 2005]
- 5.7 mM for procarbazine; Sus scrofa [Prough 1981]
- 5.9 mM for S-allyl-L-cysteine (pH 7.6, 37°C, purified FMO3 from liver); Rattus norvegicus [Novick 2008]
- 6 mM for cysteamine (at pH 8.0 and 25°C); Corynebacterium glutamicum [Ameria 2015]
- 6.5 mM for L-methionine (recombinant FMO3, pH 7.4, 37°C); Homo sapiens, Oryctolagus cuniculus [Elfarra 2005]
- 6.9 mM for butylhydrazine; Sus scrofa [Prough 1981]
- 7 mM for benzylhydrazine; Sus scrofa [Prough 1981]
- 8.3 mM for isopropylhydrazine; Sus scrofa [Prough 1981]

References:
[Prough 1981] Prough, R.A.; Freeman, P.C.; Hines, R.N. The oxidation of hydrazine derivatives catalyzed by the purified liver microsomal FAD-containing monooxygenase (1981), J. Biol. Chem., 256, 4178-4184.
[Poulsen 1979b] Poulsen, L.L.; Hyslop, R.M.; Ziegler, D.M. S-Oxygenation of N-substituted thioureas catalyzed by the pig liver microsomal FAD-containing monooxygenase (1979), Arch. Biochem. Biophys., 198, 78-88.
[Wu 1995] Wu, R.F.; Ichikawa, Y. An essential lysyl residue (Lys208) in the substrate-binding site of porcine FAD-containing monooxygenase (1995), Eur. J. Biochem., 229, 749-753.
[Schlenk 1994] Schlenk, D.; Li-Schlenk, R. Characterization of liver flavin-containing monooxygenase of the dogfish shark (Squalus acanthias) and partial purification of liver flavin-containing monooxygenase of the silky shark (Carcharhinus falciformis) (1994), Comp. Biochem. Physiol. B, 109, 655-664.
[Cashman 1999] Cashman, J.R.; Xiong, Y.; Lin, J.; Verhagen, H.; van Poppel, G.; van Bladeren, P.J.; Larsen-Su, S.; Williams, D. In vitro and in vivo inhibition of human flavin-containing monooxygenase form 3 (FMO3) in the presence of dietary indoles (1999), Biochem. Pharmacol., 58, 1047-1055.
[Kawaji 1995] Kawaji, A.; Miki, T.; Takabatake, E. Partial purification and substrate specificity of flavin-containing monooxygenase from rat brain microsomes (1995), Biol. Pharm. Bull., 18, 1657-1659.
[Wu 1994] Wu, R.F.; Ichikawa, Y. Characteristic properties and kinetic analysis with neurotoxins of porcine FAD-containing monooxygenase (1994), Biochim. Biophys. Acta, 1208, 204-210.
[Chiba 1995] Chiba, K.; Kobayashi, K.; Itoh, K.; Itoh, S.; Chiba, T.; Ishizaki, T.; Kamataki, T. N-oxygenation of 1-methyl-4-phenyl-1,2,3,6-tetrahydropyridine by the rat liver flavin-containing monooxygenase expressed in yeast cells (1995), Eur. J. Pharmacol., 293, 97-100.
[Tsutsumi 2004] Tsutsumi, H.; Katagi, M.; Nishikawa, M.; Tsuchihashi, H.; Kasuya, F.; Igarashi, K. In vitro confirmation of selegiline N-oxidation by flavin-containing monooxygenase in rat microsome using LC-ESI MS (2004), Biol. Pharm. Bull., 27, 1572-1575.
[Reid 2004] Reid, J.M.; Walker, D.L.; Miller, J.K.; Benson, L.M.; Tomlinson, A.J.; Naylor, S.; Blajeski, A.L.; LoRusso, P.M.; Ames, M.M. The metabolism of pyrazoloacridine (NSC 366140) by cytochromes P450 and flavin monooxygenase in human liver microsomes (2004), Clin. Cancer Res., 10, 1471-1480.
[Wu 2004] Wu, R.F.; Liao, C.X.; Tomita, S.; Ichikawa, Y.; Terada, L.S. Porcine FAD-containing monooxygenase metabolizes lidocaine, bupivacaine and propranolol in vitro (2004), Life Sci., 75, 1011-1019.
[Stevens 2003] Stevens, J.C.; Melton, R.J.; Zaya, M.J.; Engel, L.C. Expression and characterization of functional dog flavin-containing monooxygenase 1 (2003), Mol. Pharmacol., 63, 271-275.
[Furnes 2004] Furnes, B.; Schlenk, D. Evaluation of xenobiotic N- and S-oxidation by variant flavin-containing monooxygenase 1 (FMO1) enzymes (2004), Toxicol. Sci., 78, 196-203.
[Elfarra 2005] Elfarra, A.A.; Krause, R.J. Potential roles of flavin-containing monooxygenases in sulfoxidation reactions of L-methionine, N-acetyl-L-methionine and peptides containing L-methionine (2005), Biochim. Biophys. Acta, 1703, 183-189.
[Demirdoegen 2005] Demirdoegen, B.C.; Adali, O. Characterization and modulation by drugs of sheep liver microsomal flavin monooxygenase activity (2005), Cell Biochem. Funct., 23, 245-251.
[Qian 2006] Qian, L.; Ortiz de Montellano, P.R. Oxidative activation of thiacetazone by the Mycobacterium tuberculosis flavin monooxygenase EtaA and human FMO1 and FMO3 (2006), Chem. Res. Toxicol., 19, 443-449.
[Furnes 2005] Furnes, B.; Schlenk, D. Extrahepatic metabolism of carbamate and organophosphate thioether compounds by the flavin-containing monooxygenase and cytochrome P450 systems (2005), Drug Metab. Dispos., 33, 214-218.
[Borbas 2006a] Borbas, T.; Zhang, J.; Cerny, M.A.; Liko, I.; Cashman, J.R. Investigation of structure and function of a catalytically efficient variant of the human flavin-containing monooxygenase form 3 (2006), Drug Metab. Dispos., 34, 1995-2002.
[Krueger 2006b] Krueger, S.K.; Vandyke, J.E.; Williams, D.E.; Hines, R.N. The role of flavin-containing monooxygenase (FMO) in the metabolism of tamoxifen and other tertiary amines (2006), Drug Metab. Rev., 38, 139-147.
[Koukouritaki 2007] Koukouritaki, S.B.; Poch, M.T.; Henderson, M.C.; Siddens, L.K.; Krueger, S.K.; VanDyke, J.E.; Williams, D.E.; Pajewski, N.M.; Wang, T.; Hines, R.N. Identification and functional analysis of common human flavin-containing monooxygenase 3 genetic variants (2007), J. Pharmacol. Exp. Ther., 320, 266-273.
[Siddens 2008] Siddens, L.K.; Henderson, M.C.; Vandyke, J.E.; Williams, D.E.; Krueger, S.K. Characterization of mouse flavin-containing monooxygenase transcript levels in lung and liver, and activity of expressed isoforms (2008), Biochem. Pharmacol., 75, 570-579.
[Yanni 2008] Yanni, S.B.; Annaert, P.P.; Augustijns, P.; Bridges, A.; Gao, Y.; Benjamin, D.K.; Thakker, D.R. Role of flavin-containing monooxygenase in oxidative metabolism of voriconazole by human liver microsomes (2008), Drug Metab. Dispos., 36, 1119-1125.
[Zhang 2007] Zhang, J.; Cerny, M.A.; Lawson, M.; Mosadeghi, R.; Cashman, J.R. Functional activity of the mouse flavin-containing monooxygenase forms 1, 3, and 5 (2007), J. Biochem. Mol. Toxicol., 21, 206-215.
[Alfieri 2008] Alfieri, A.; Malito, E.; Orru, R.; Fraaije, M.W.; Mattevi, A. Revealing the moonlighting role of NADP in the structure of a flavin-containing monooxygenase (2008), Proc. Natl. Acad. Sci. USA, 105, 6572-6577.
[Novick 2008] Novick, R.M.; Elfarra, A.A. Purification and characterization of flavin-containing monooxygenase isoform 3 from rat kidney microsomes (2008), Drug Metab. Dispos., 36, 2468-2474.
[Francois 2009] Francois, A.A.; Nishida, C.R.; de Montellano, P.R.; Phillips, I.R.; Shephard, E.A. Human flavin-containing monooxygenase 2.1 catalyzes oxygenation of the antitubercular drugs thiacetazone and ethionamide (2009), Drug Metab. Dispos., 37, 178-186.
[Krueger 2009] Krueger, S.K.; Henderson, M.C.; Siddens, L.K.; VanDyke, J.E.; Benninghoff, A.D.; Karplus, P.A.; Furnes, B.; Schlenk, D.; Williams, D.E. Characterization of sulfoxygenation and structural implications of human flavin-containing monooxygenase isoform 2 (FMO2.1) variants S195L and N413K (2009), Drug Metab. Dispos., 37, 1785-1791.
[Lickteig 2009] Lickteig, A.J.; Riley, R.; Melton, R.J.; Reitz, B.A.; Fischer, H.D.; Stevens, J.C. Expression and characterization of functional dog flavin-containing monooxygenase 3 (2009), Drug Metab. Dispos., 37, 1987-1990.
[Hai 2009] Hai, X.; Adams, E.; Hoogmartens, J.; Van Schepdael, A. Enantioselective in-line and off-line CE methods for the kinetic study on cimetidine and its chiral metabolites with reference to flavin-containing monooxygenase genetic isoforms (2009), Electrophoresis, 30, 1248-1257.
[Henderson 2008] Henderson, M.C.; Siddens, L.K.; Morre, J.T.; Krueger, S.K.; Williams, D.E. Metabolism of the anti-tuberculosis drug ethionamide by mouse and human FMO1, FMO2 and FMO3 and mouse and human lung microsomes (2008), Toxicol. Appl. Pharmacol., 233, 420-427.
[Aktas 2009] Aktas, D.; Can Demirdögen, B.; Adali, O. Metabolism of methimazole by bovine liver microsomal flavine monooxygenase: modulation by imipramine and chlorpromazine, comparison with sheep enzyme (2009), Turk. J. Biochem., 34, 44-50.
[Lee 2009] Lee, S.K.; Kang, M.J.; Jin, C.; In, M.K.; Kim, D.H.; Yoo, H.H. Flavin-containing monooxygenase 1-catalysed N,N-dimethylamphetamine N-oxidation (2009), Xenobiotica, 39, 680-686.
[Reddy 2010] Reddy, R.R.; Ralph, E.C.; Motika, M.S.; Zhang, J.; Cashman, J.R. Characterization of human flavin-containing monooxygenase (FMO) 3 and FMO5 expressed as maltose-binding protein fusions (2010), Drug Metab. Dispos., 38, 2239-2245.
[Capolongo 2010] Capolongo, F.; Santi, A.; Anfossi, P.; Montesissa, C. Benzydamine as a useful substrate of hepatic flavin-containing monooxygenase activity in veterinary species (2010), J. Vet. Pharmacol. Ther., 33, 341-346.
[Fedejko-Kap 2011] Fedejko-Kap, B.; Niemira, M.; Radominska-Pandya, A.; Mazerska, Z. Flavin monooxygenases, FMO1 and FMO3, not cytochrome P450 isoenzymes, contribute to metabolism of anti-tumour triazoloacridinone, C-1305, in liver microsomes and HepG2 cells (2011), Xenobiotica, 41, 1044-1055.
[Han 2013] Han, A.; Robinson, R.M.; Badieyan, S.; Ellerbrock, J.; Sobrado, P. Tryptophan-47 in the active site of Methylophaga sp. strain SK1 flavin-monooxygenase is important for hydride transfer (2013), Arch. Biochem. Biophys., 532, 46-53.
[Motika 2012] Motika, M.S.; Zhang, J.; Ralph, E.C.; Dwyer, M.A.; Cashman, J.R. pH dependence on functional activity of human and mouse flavin-containing monooxygenase 5 (2012), Biochem. Pharmacol., 83, 962-968.
[Cho 2011] Cho, H.J.; Cho, H.Y.; Kim, K.J.; Kim, M.H.; Kim, S.W.; Kang, B.S. Structural and functional analysis of bacterial flavin-containing monooxygenase reveals its ping-pong-type reaction mechanism (2011), J. Struct. Biol., 175, 39-48.
[Huang 2017] Huang, L.; Romero, E.; Ressmann, A.; Rudroff, F.; Hollmann, F.; Fraaije, M.; Kara, S. Nicotinamide adenine dinucleotide-dependent redox-neutral convergent cascade for lactonizations with type II flavin-containing monooxygenase (2017), Adv. Synth. Catal., 359, 2142-2148 .
[Catucci 2017] Catucci, G.; Polignano, I.; Cusumano, D.; Medana, C.; Gilardi, G.; Sadeghi, S.J. Identification of human flavin-containing monooxygenase 3 substrates by a colorimetric screening assay (2017), Anal. Biochem., 522, 46-52 .
[Ameria 2015] Ameria, S.P.; Jung, H.S.; Kim, H.S.; Han, S.S.; Kim, H.S.; Lee, J.H. Characterization of a flavin-containing monooxygenase from Corynebacterium glutamicum and its application to production of indigo and indirubin (2015), Biotechnol. Lett., 37, 1637-1644 .
[Saraav 2017] Saraav, I.; Pandey, K.; Misra, R.; Singh, S.; Sharma, M.; Sharma, S. Characterization of MymA protein as a flavin-containing monooxygenase and as a target of isoniazid (2017), Chem. Biol. Drug Des., 89, 152-160 .
[Uehara 2015] Uehara, S.; Uno, Y.; Inoue, T.; Murayama, N.; Shimizu, M.; Sasaki, E.; Yamazaki, H. Activation and deactivation of 1-methyl-4-phenyl-1,2,3,6-tetrahydropyridine by cytochrome P450 enzymes and flavin-containing monooxygenases in common marmosets (Callithrix jacchus) (2015), Drug Metab. Dispos., 43, 735-742 .
[Bortolussi 2021] Bortolussi, S.; Catucci, G.; Gilardi, G.; Sadeghi, S.J. N- and S-oxygenation activity of truncated human flavin-containing monooxygenase 3 and its common polymorphic variants (2021), Arch. Biochem. Biophys., 697, 108663 .
[Catucci 2018] Catucci, G.; Bortolussi, S.; Rampolla, G.; Cusumano, D.; Gilardi, G.; Sadeghi, S.J. Flavin-containing monooxygenase 3 polymorphic variants significantly affect clearance of tamoxifen and clomiphene (2018), Basic Clin. Pharmacol. Toxicol., 123, 687-691 .
[Hu 2018] Hu, S.X. Hepatic flavin-containing monooxygenase and aldehyde oxidase activities in male domestic pigs at different ages (2018), Drug Metab. Lett., 12, 125-131 .
[Loncar 2019] Loncar, N.; van Beek, H.L.; Fraaije, M.W. Structure-based redesign of a self-sufficient flavin-containing monooxygenase towards indigo production (2019), Int. J. Mol. Sci., 20, 6148 .